Cluster-1 including 24 nodes and 176 edges
Highlighted role of “IL17 signaling pathway” in gastroesophageal reflux disease . Mona Zamanian Azodi, et al. Gastroenterol Hepatol Bed Bench. 2020 Winter;13(Suppl1):S68-S74. PMC7881399, F1

Cluster-1 including 24 nodes and 176 edges. ADIPOQ appeared as the seed node

Candidate Homo sapiens genes, from OCR of the figure and alias matching: VIP, CCND1, PYY, VEGFA, PTGS2, CDH1, CDKN2A, LEP, GRP, CXCL8, TLR4, EGFR, CCL11, GPT
